MNXR170505: sugiol synthase

Reaction: 2 reduced [NADPH--hemoprotein reductase] (MNXM1090405) + ferruginol (MNXM53319) + 2 O2 (MNXM735438) = 2 oxidized [NADPH--hemoprotein reductase] (MNXM1090406) + sugiol (MNXM745657) + 3 H2O (WATER)
Not balanced or not checked.
Compounds:
- reduced [NADPH--hemoprotein reductase] (MNXM1090405; rheaG:11964)
- ferruginol (MNXM53319; chebi:78274), C20H30O, charge 0, SMILES CC(C)C1=C(O)C=C2C(=C1)CC[C@H]1C(C)(C)CCC[C@]21C
- O2 (MNXM735438; chebi:15379), O2, charge 0, SMILES O=O
- oxidized [NADPH--hemoprotein reductase] (MNXM1090406; rheaG:11965)
- sugiol (MNXM745657; chebi:138961), C20H28O2, charge 0, SMILES CC(C)C1=CC2=C(C=C1O)[C@@]1(C)CCCC(C)(C)[C@@H]1CC2=O
- H2O (WATER; mnx:WATER), H2O, charge 0, SMILES [H]O[H]
EC numbers: 1.14.14.65 (sugiol synthase)

The same reaction in each source database:
- Rhea 55456: ferruginol + 2 reduced [NADPH--hemoprotein reductase] + 2 O2 = sugiol + 2 oxidized [NADPH--hemoprotein reductase] + 3 H2O + 2 H(+)
